Data on one enzyme class from the literature (BRENDA)
Reaction: 2-dehydro-3-deoxy-L-arabinonate = 2,5-dioxopentanoate + H2O
Specific activity in Azospirillum brasilense: 19.8 µmol/min/mg [Watanabe 2006]
Variants in Azospirillum brasilense: Q143E (inactive mutant enzyme) [Watanabe 2006]; Q143N (inactive mutant enzyme) [Watanabe 2006]; Q143S (inactive mutant enzyme) [Watanabe 2006]; Q143T (inactive mutant enzyme) [Watanabe 2006]; Q143Y (inactive mutant enzyme) [Watanabe 2006]
Subunits in Azospirillum brasilense: dimer (2 * 36000, SDS-PAGE) [Watanabe 2006]; dimer (2 * 35000, SDS-PAGE) [Shimada 2007]
Molecular weight in Azospirillum brasilense: 36000 Da (2 * 36000, SDS-PAGE) [Watanabe 2006]; 84800 Da (gel filtration) [Watanabe 2006]; 35000 Da (2 * 35000, SDS-PAGE) [Shimada 2007]; 85000 Da (gel filtration) [Shimada 2007]
Crystal structure in Azospirillum brasilense: crystallized at 18°C using the hanging-drop vapour-diffusion method. The crystal diffracts to 2.0 A resolution using synchrotron radiation and belongs to the trigonal space group P3(1)2(1) or its enantiomorph P3(2)2(1), with unit-cell parameters a = b = 78.91, c = 207.71 A [Shimada 2007]
Cloning in Azospirillum brasilense: mutant enzymes Q143N, Q143E, Q143S, Q143T, and Q143Y are overexpressed in Escherichia coli cells as a His6-tagged enzyme [Watanabe 2006]; expressed as a N-terminal His6-tagged protein in Escherichia coli [Shimada 2007]
Purification in Azospirillum brasilense: wild-type and mutant enzymes Q143N, Q143E, Q143S, Q143T, and Q143Y [Watanabe 2006]
Reaction and mechanism in Pelomonas saccharophila: 2-dehydro-3-deoxy-L-arabinonate = 2,5-dioxopentanoate + H2O (Schiff base intermediate) [Portsmouth 1967]
Substrates and products in Pelomonas saccharophila: 2-dehydro-3-deoxy-L-arabinonate -> 2,5-dioxopentanoate + H2O [Stoolmiller 1975, Stoolmiller 1966]; L-2-keto-3-deoxyarabonate -> 2-oxoglutarate semialdehyde + H2O [Stoolmiller 1975, Portsmouth 1967, Stoolmiller 1966]
Inhibitors (-) in Pelomonas saccharophila: DL-2-keto-3-hydroxypentanoate [Stoolmiller 1975, Portsmouth 1967]; NaBH4 [Stoolmiller 1975, Portsmouth 1967]; p-hydroxymercuribenzoate [Stoolmiller 1975]; pyruvate [Stoolmiller 1975]; 2-oxobutanoate [Portsmouth 1967]; p-hydroxymercuribenzoate (4 mM, 50% inhibition) [Stoolmiller 1966]
Ki in Pelomonas saccharophila: 4 mM for p-hydroxymercuribenzoate [Stoolmiller 1966]
KM in Pelomonas saccharophila: 0.07 mM for 2-dehydro-3-deoxy-L-arabinonate [Stoolmiller 1975, Stoolmiller 1966]
Specific activity in Pelomonas saccharophila: 54 µmol/min/mg [Stoolmiller 1975, Stoolmiller 1966]
Molecular weight in Pelomonas saccharophila: 85000 Da (gel filtration) [Stoolmiller 1975, Stoolmiller 1966]
pH optimum in Pelomonas saccharophila: 7.2 [Stoolmiller 1975, Stoolmiller 1966]
pH range in Pelomonas saccharophila: 5.8-9.2 (less than 50% of maximal activity above and below) [Stoolmiller 1975]
Storage in Pelomonas saccharophila: 4°C, 10 mM phosphate buffer, pH 7.5, 20% (NH4)2SO4 [Stoolmiller 1975]
Substrates and products in Rhizobium leguminosarum / Rhizobium leguminosarum MNF300: L-2-keto-3-deoxyarabonate -> 2-oxoglutarate semialdehyde + H2O [Dilworth 1986]
Substrates and products in Rhizobium sp. / Rhizobium sp. NGR234: L-2-keto-3-deoxyarabonate -> 2-oxoglutarate semialdehyde + H2O [Dilworth 1986]
Substrates and products in Herbaspirillum seropedicae: L-2-keto-3-deoxyarabonate -> 2-oxoglutarate semialdehyde + H2O [Mathias 1989]

Enzyme: EC 4.2.1.43: 2-dehydro-3-deoxy-L-arabinonate dehydratase.
Class: Lyases > Carbon-oxygen lyases > Hydro-lyases
Synonyms: 2-keto-3-deoxy-L-arabinonate dehydratase, L-2-keto-3-deoxyarabonate dehydratase, dehydratase, 2-keto-3-deoxyL-arabonate, KDA dehydratase, L-KDA dehydratase
BRENDA pathways: degradation of pentoses
KEGG pathways: Ascorbate and aldarate metabolism
MetaCyc pathways: L-arabinose degradation III; L-lyxonate degradation
Protein in Azospirillum brasilense: araD (Q1JUQ0) [Watanabe 2006, Shimada 2007]
Names used in Azospirillum brasilense: L-2-keto-3-deoxyarabonate dehydratase [Watanabe 2006, Shimada 2007]; L-KDA dehydratase [Watanabe 2006, Shimada 2007]
Protein in Pelomonas saccharophila: studied in [Stoolmiller 1975, Portsmouth 1967, Stoolmiller 1966]
Protein in Rhizobium leguminosarum / Rhizobium leguminosarum MNF300: MNF300 [Dilworth 1986]
Protein in Rhizobium sp. / Rhizobium sp. NGR234: NGR234 [Dilworth 1986]
Protein in Herbaspirillum seropedicae: studied in [Mathias 1989]

References:
[Stoolmiller 1975] Stoolmiller, A.C. L-2-Keto-3-deoxyarabonate dehydratase (1975), Methods Enzymol., 42C, 308-315.
[Portsmouth 1967] Portsmouth, D.; Stoolmiller, A.C.; Abeles, R.H. Studies on the mechanism of action of 2-keto-3-deoxy-L-arabonate dehydratase. The participation of an enzyme-substrate Schiff base in a dehydration (1967), J. Biol. Chem., 242, 2751-2759.
[Stoolmiller 1966] Stoolmiller, A.C.; Abeles, R.H. Formation of alpha-ketoglutaric semialdehyde from L-2-keto-3-deoxyarabonic acid and isolation of L-2-keto-3-deoxyarabonate dehydratase from Pseudomonas saccharophila (1966), J. Biol. Chem., 241, 5764-5771.
[Dilworth 1986] Dilworth, M.J.; Arwas, R.; McKay, I.A.; Saroso, S.; Glenn, A.R. Pentose metabolism in Rhizobium leguminosarum MNF300 and in cowpea Rhizobium NGR234 (1986), J. Gen. Microbiol., 132, 2733-2742.
[Mathias 1989] Mathias, A.L.; un Rigo, L.; Funayama, S.; Pedrosa, F.O. L-Arabinose metabolism in Herbaspirillum seropedicae (1989), J. Bacteriol., 171, 5206-5209.
[Watanabe 2006] Watanabe, S.; Shimada, N.; Tajima, K.; Kodaki, T.; Makino, K. Identification and Characterization of L-Arabonate Dehydratase, L-2-Keto-3-deoxyarabonate Dehydratase, and L-Arabinolactonase Involved in an Alternative Pathway of L-Arabinose Metabolism: Novel Evolution ary Insight into Sugar Metabolism (2006), J. Biol. Chem., 281, 33521-33536.
[Shimada 2007] Shimada, N.; Mikami, B.; Watanabe, S.; Makino, K. Preliminary crystallographic analysis of L-2-keto-3-deoxyarabonate dehydratase, an enzyme involved in an alternative bacterial pathway of L-arabinose metabolism (2007), Acta Crystallogr. Sect. F, 63, 393-395.